1-O-alkyl-2,3-diacylglycerol
============================

SwissLipids class SLM:000117136.
Abbreviation: TAG(O-) | TG(O-)
Synonyms: Triacylglycerol (O-)
Parent class: Monoalkyldiacylglycerol
Formula: C5H5O5R3
SMILES: [*]OCC(COC([*])=O)OC([*])=O
ChEBI: CHEBI:36727
Subclasses: 1-O-alkyl-2,3-diacyl-sn-glycerol
Lipid structures in the class: 23105